An enzyme

[Reaction]
  a primary alcohol + O2 = an aldehyde + H2O2

[Reactions in KEGG]
  Methanol + Oxygen <=> Formaldehyde + Hydrogen peroxide (R00608)
  Primary alcohol + Oxygen <=> Aldehyde + Hydrogen peroxide (R00637)

[Substrates]
  primary alcohol; O2

[Products]
  aldehyde; H2O2

[Pathways]
  Methane metabolism (map00680)
  Metabolic pathways (map01100)
  Microbial metabolism in diverse environments (map01120)

The enzyme described above: alcohol oxidase
EC 1.1.3.13
Class: Oxidoreductases > Acting on the CH-OH group of donors > With oxygen as acceptor
Systematic name: alcohol:oxygen oxidoreductase (H2O2-forming)
Also called: ethanol oxidase; alcohol:oxygen oxidoreductase

[Comment]
  The enzymes from the fungi Candida methanosorbosa and several Basidiomycetes species contain an FAD cofactor [1,3]. The enzyme from the phytopathogenic fungi Colletotrichum graminicola and Colletotrichum gloeosporioides utilize a mononuclear copper-radical mechanism [4]. The enzyme acts on primary alcohols and unsaturated alcohols, and has much lower activity with branched-chain and secondary alcohols.

[Orthologs]
  alcohol oxidase (MOX, K17066)

[History]
  EC 1.1.3.13 created 1972

[References]
  Janssen FW and Ruelius HW. Alcohol oxidase, a flavoprotein from several Basidiomycetes species. Crystallization by fractional precipitation with polyethylene glycol. Biochim Biophys Acta 151:330-42 (1968) PMID:5636370
  Nishida A et al. Studies on enzymes related to lignan biodegradation. Baiomasu Henkan Keikaku Kenkyu Hokoku 38-59 (1987)
  Suye S. Purification and properties of alcohol oxidase from Candida methanosorbosa M-2003. Curr Microbiol 34:374-7 (1997) PMID:9142745
  Yin DT et al. Structure-function characterization reveals new catalytic diversity in the galactose oxidase and glyoxal oxidase family. Nat Commun 6:10197 (2015) PMID:26680532
